prpE, propionate--CoA ligase (Escherichia coli K-12)
====================================================

Lipid-related gene in the LIPID MAPS Proteome Database (LMP007556). Gene ID 946891. UniProt P77495.

Synonyms: ECK0332; JW0326; yahU
Summary: Crp regulon. [More information is available at EcoGene: EG13604]. Acs appears to be more likely than PrpE to catalyze the first step in the propionate metabolism pathway . [More information is available at EcoCyc: G6200].